Ldhal6b (MGI:MGI:2146830)
Organism: Mus musculus
Type: Gene Ontology causal activity model

Other statements:
- Ldhal6b (located in mitochondrion) [PMID 18614015]